MNXR144062: RXN-8011.c

Reaction: UDP (MNXM1102128) + Coreopsin (MNXM16409) + H(+) (MNXM1) = UDP-alpha-D-glucose (MNXM1364019) + butein (MNXM736300)
Mass and charge balanced.
Compounds:
- UDP (MNXM1102128; chebi:58223), C9H11N2O12P2, charge -3, SMILES O=C1C=CN([C@@H]2O[C@H](COP(=O)([O-])OP(=O)([O-])[O-])[C@@H](O)[C@H]2O)C(=O)N1
- Coreopsin (MNXM16409; chebi:196639), C21H22O10, charge 0, SMILES O=C(/C=C/C1=CC(O)=C(O)C=C1)C1=C(O)C=C(O[C@@H]2O[C@H](CO)[C@@H](O)[C@H](O)[C@H]2O)C=C1
- H(+) (MNXM1; mnx:PROTON), H, charge 1, SMILES [H+]
- UDP-alpha-D-glucose (MNXM1364019; chebi:58885), C15H22N2O17P2, charge -2, SMILES O=C1C=CN([C@@H]2O[C@H](COP(=O)([O-])OP(=O)([O-])O[C@H]3O[C@H](CO)[C@@H](O)[C@H](O)[C@H]3O)[C@@H](O)[C@H]2O)C(=O)N1
- butein (MNXM736300; chebi:3237), C15H12O5, charge 0, SMILES O=C(/C=C/C1=CC(O)=C(O)C=C1)C1=C(O)C=C(O)C=C1
EC numbers: 2.4.1; 2.4.1.-

The same reaction in each source database:
- MetaCyc RXN-8011: UDP-alpha-D-glucose + butein => H+ + butein 4'-beta-D-glucoside + UDP
- ModelSEED rxn24566 (RXN-8011.c): Butein + UDP-GLUCOSE = UDP + butein 4'-glucoside
- ModelSEED rxn37345 (RXN-8011.c.metaexp.CPD-12575): UDP-glucose + Butein = UDP + butein 4'-glucoside
